Causal activity model. Organism: Danio rerio.

1. activity of f2 [mutant phenotype: PMID 32132579]
   is causally upstream of or within blood coagulation [mutant phenotype: PMID 32132579]

Gene products: f2

Model: enabled by f2 Drer